NDP-D-mannose <=> NDP-4-oxo-6-deoxy-D-mannose
KEGG reaction R11430

Equation
NDP-D-mannose <=> NDP-4-oxo-6-deoxy-D-mannose

Compounds
- NDP-D-mannose (C21314, C11H21O15P2R)
- NDP-4-oxo-6-deoxy-D-mannose (C21315, C11H19O14P2R)

Substrate-product pairs
- NDP-D-mannose / NDP-4-oxo-6-deoxy-D-mannose (RC00402)

Pathways
- Biosynthesis of enediyne antibiotics (map01059)
- Biosynthesis of secondary metabolites (map01110)

Orthologs
- NDP-hexose 4,6-dehydratase (ncsC1, K21211)

Comment
- proposed pathway
- unclear reaction
